Quercetin (part 3 of 7)
Mus musculus, Comparative Toxicogenomics Database, MeSH D011794

- Quercetin inhibits the reaction [lipopolysaccharide, Escherichia coli O111 B4 results in increased secretion of IL1B protein] (PMID 19265175)
- Quercetin inhibits the reaction [[Lipopolysaccharides co-treated with Thioglycolates] results in increased expression of IL1B mRNA] (PMID 22698256)
- Quercetin inhibits the reaction [Lipopolysaccharides results in increased expression of IL1B mRNA] (PMID 12619901, 18809656, 22185406)
- Quercetin inhibits the reaction [Lipopolysaccharides results in increased secretion of IL1B protein] (PMID 22869926, 23735482)
- Quercetin inhibits the reaction [Methylnitrosourea results in increased expression of IL1B mRNA] (PMID 18675455)
- Quercetin inhibits the reaction [nickel sulfate results in increased expression of IL1B protein] (PMID 25957741)
- Quercetin inhibits the reaction [ochratoxin A results in increased expression of IL1B mRNA] (PMID 39053875)
- Quercetin inhibits the reaction [Vitamin E deficiency results in increased expression of IL1B mRNA] (PMID 19735175)
- Quercetin promotes the reaction [Dextran Sulfate results in increased expression of IL1B protein] (PMID 15652231)
- tin protoporphyrin IX inhibits the reaction [Quercetin inhibits the reaction [Klebsiella O3 lipopolysaccharide results in increased expression of IL1B mRNA]] (PMID 25413579)
- tin protoporphyrin IX inhibits the reaction [Quercetin inhibits the reaction [Klebsiella O3 lipopolysaccharide results in increased expression of IL1B protein]] (PMID 25413579)
- TOLLIP protein affects the reaction [Quercetin inhibits the reaction [lipopolysaccharide, Escherichia coli O111 B4 results in increased expression of IL1B protein]] (PMID 23353651)
- Quercetin affects the reaction [Lipopolysaccharides results in increased expression of IL1RN mRNA] (PMID 22185406)
- Quercetin results in decreased expression of and results in decreased secretion of IL2 protein (PMID 19761891)
- [Quercetin co-treated with Lipopolysaccharides] results in decreased expression of IL2RA mRNA (PMID 38823456)
- Quercetin inhibits the reaction [Ovalbumin results in increased expression of IL4 mRNA] (PMID 31672514)
- Quercetin inhibits the reaction [Ovalbumin results in increased expression of IL4 protein] (PMID 31672514)
- Quercetin inhibits the reaction [Ovalbumin results in increased secretion of IL4 protein] (PMID 31672514)
- dorsomorphin inhibits the reaction [Quercetin inhibits the reaction [Lipopolysaccharides results in increased expression of IL6 mRNA]] (PMID 24465016)
- erastin inhibits the reaction [Quercetin inhibits the reaction [ochratoxin A results in increased expression of IL6 mRNA]] (PMID 39053875)
- [Quercetin co-treated with Lipopolysaccharides] affects the expression of IL6 mRNA (PMID 20579867)
- [Quercetin co-treated with Lipopolysaccharides] results in decreased expression of IL6 mRNA (PMID 38823456)
- [Quercetin co-treated with Lipopolysaccharides] results in decreased expression of IL6 protein (PMID 38823456)
- Quercetin inhibits the reaction [1-Methyl-4-phenylpyridinium results in increased expression of IL6 mRNA] (PMID 22919443)
- Quercetin inhibits the reaction [1-Methyl-4-phenylpyridinium results in increased expression of IL6 protein] (PMID 22919443)
- Quercetin inhibits the reaction [Dietary Fats results in increased expression of IL6 mRNA] (PMID 24465016)
- Quercetin inhibits the reaction [Dietary Fats results in increased expression of IL6 protein] (PMID 24465016)
- Quercetin inhibits the reaction [Klebsiella O3 lipopolysaccharide results in increased expression of IL6 mRNA] (PMID 25413579)
- Quercetin inhibits the reaction [Klebsiella O3 lipopolysaccharide results in increased expression of IL6 protein] (PMID 25413579)
- Quercetin inhibits the reaction [lipopolysaccharide, E. coli O26-B6 results in increased expression of IL6 protein] (PMID 11123379)
- Quercetin inhibits the reaction [lipopolysaccharide, Escherichia coli O111 B4 results in increased expression of IL6 protein] (PMID 23353651)
- Quercetin inhibits the reaction [[Lipopolysaccharides co-treated with Thioglycolates] results in increased expression of IL6 mRNA] (PMID 22698256)
- Quercetin inhibits the reaction [Lipopolysaccharides results in increased expression of IL6 mRNA] (PMID 12619901, 22185406, 22210036)
- Quercetin inhibits the reaction [Lipopolysaccharides results in increased expression of IL6 protein] (PMID 37880698)
- Quercetin inhibits the reaction [Lipopolysaccharides results in increased secretion of IL6 protein] (PMID 15630180, 23735482)
- Quercetin inhibits the reaction [[Methionine deficiency co-treated with Choline deficiency] results in increased expression of IL6 mRNA] (PMID 22915297)
- Quercetin inhibits the reaction [ochratoxin A results in increased expression of IL6 mRNA] (PMID 39053875)
- Quercetin inhibits the reaction [perfluorooctanoic acid results in increased expression of IL6 protein] (PMID 26054880)
- Quercetin inhibits the reaction [Rotenone results in increased expression of IL6 protein] (PMID 35822592)
- Quercetin inhibits the reaction [TLR7 protein results in increased expression of IL6] (PMID 26329008)
- Quercetin inhibits the reaction [TLR7 protein results in increased expression of IL6 mRNA] (PMID 26329008)
- Quercetin inhibits the reaction [TNF protein results in increased expression of IL6 protein] (PMID 18720166)
- tin protoporphyrin IX inhibits the reaction [Quercetin inhibits the reaction [Klebsiella O3 lipopolysaccharide results in increased expression of IL6 mRNA]] (PMID 25413579)
- tin protoporphyrin IX inhibits the reaction [Quercetin inhibits the reaction [Klebsiella O3 lipopolysaccharide results in increased expression of IL6 protein]] (PMID 25413579)
- tin protoporphyrin IX inhibits the reaction [Quercetin inhibits the reaction [TLR7 protein results in increased expression of IL6 mRNA]] (PMID 26329008)
- TOLLIP protein affects the reaction [Quercetin inhibits the reaction [lipopolysaccharide, Escherichia coli O111 B4 results in increased expression of IL6 protein]] (PMID 23353651)
- [Dexamethasone co-treated with 1-Methyl-3-isobutylxanthine co-treated with INS1 protein co-treated with Quercetin] results in increased phosphorylation of PRKAB1 protein (PMID 18586010)
- dorsomorphin inhibits the reaction [Quercetin inhibits the reaction [INS1 protein affects the localization of SLC2A4 protein]] (PMID 24343960)
- dorsomorphin inhibits the reaction [Quercetin inhibits the reaction [INS1 protein results in increased phosphorylation of TBC1D4 protein]] (PMID 24343960)
- dorsomorphin inhibits the reaction [Quercetin inhibits the reaction [INS1 protein results in increased uptake of Deoxyglucose]] (PMID 26627467)
- dorsomorphin inhibits the reaction [Quercetin inhibits the reaction [[TNF protein co-treated with INS1 protein] results in increased expression of NOS2 protein]] (PMID 23439570)
- dorsomorphin inhibits the reaction [Quercetin inhibits the reaction [[TNF protein co-treated with INS1 protein] results in increased expression of RELA protein]] (PMID 23439570)
- Quercetin inhibits the reaction [[Dexamethasone co-treated with 1-Methyl-3-isobutylxanthine co-treated with INS1 protein] results in increased expression of PPARG protein] (PMID 18586010)
- Quercetin inhibits the reaction [[Dexamethasone co-treated with 1-Methyl-3-isobutylxanthine co-treated with INS1 protein] results in increased expression of SREBF1 protein] (PMID 18586010)
- Quercetin inhibits the reaction [[Dexamethasone co-treated with 1-Methyl-3-isobutylxanthine co-treated with INS1 protein] results in increased phosphorylation of MAPK1 protein] (PMID 18586010)
- Quercetin inhibits the reaction [[Dexamethasone co-treated with 1-Methyl-3-isobutylxanthine co-treated with INS1 protein] results in increased phosphorylation of MAPK3 protein] (PMID 18586010)
- Quercetin inhibits the reaction [Dietary Fats results in increased expression of INS1 protein] (PMID 24465016)
- Quercetin inhibits the reaction [INS1 protein affects the localization of SLC2A4 protein] (PMID 18591783, 24343960)
- Quercetin inhibits the reaction [INS1 protein results in increased phosphorylation of TBC1D1 protein] (PMID 26627467)
- Quercetin inhibits the reaction [INS1 protein results in increased phosphorylation of TBC1D4 protein] (PMID 24343960, 26627467)
- Quercetin inhibits the reaction [INS1 protein results in increased uptake of Deoxyglucose] (PMID 18591783, 24343960, 26627467)
- Quercetin inhibits the reaction [[TNF protein co-treated with INS1 protein] results in increased expression of NOS2 protein] (PMID 23439570)
- Quercetin inhibits the reaction [[TNF protein co-treated with INS1 protein] results in increased expression of RELA protein] (PMID 23439570)
- Quercetin inhibits the reaction [TNF protein inhibits the reaction [INS1 protein results in increased uptake of Deoxyglucose]] (PMID 23439570)
- Quercetin promotes the reaction [INS1 protein results in increased uptake of Glucose] (PMID 18262572)
- [Quercetin co-treated with Dietary Fats] affects the expression of INSIG2 mRNA (PMID 23359794)
- Quercetin inhibits the reaction [Poly I-C results in increased expression of IRF3 mRNA] (PMID 19426678)
- Quercetin inhibits the reaction [Dietary Fats results in increased expression of ITGAX mRNA] (PMID 24465016)
- Quercetin inhibits the reaction [Lipopolysaccharides results in increased activity of JUN protein] (PMID 11543732)
- Quercetin inhibits the reaction [sodium arsenite results in increased expression of KDM4A mRNA] (PMID 28414027)
- Quercetin inhibits the reaction [Methylnitrosourea results in decreased expression of KITL mRNA] (PMID 18675455)
- Quercetin inhibits the reaction [Calcium results in increased expression of KRT1 mRNA] (PMID 12069687)
- Quercetin affects the reaction [LEP protein affects the expression of NOS2 mRNA] (PMID 22713545)
- Quercetin affects the reaction [LEP protein affects the expression of SLC2A4 mRNA] (PMID 22713545)
- Quercetin affects the reaction [LEP protein affects the expression of SLC2A4 protein] (PMID 22713545)
- Quercetin affects the reaction [LEP protein affects the expression of TNF mRNA] (PMID 22713545)
- Quercetin inhibits the reaction [Azoxymethane results in increased expression of LEP protein] (PMID 19914226)
- Quercetin inhibits the reaction [Dietary Fats results in increased expression of LEP protein] (PMID 24465016)
- Quercetin inhibits the reaction [phenylhydrazine results in decreased expression of LHB protein] (PMID 38740240)
- Quercetin promotes the reaction [Mirtazapine inhibits the reaction [phenylhydrazine results in decreased expression of LHB protein]] (PMID 38740240)
- Quercetin promotes the reaction [Lipopolysaccharides results in increased expression of LINGO1 mRNA] (PMID 22185406)
- Quercetin inhibits the reaction [Dietary Fats results in decreased expression of LIPE mRNA] (PMID 24025686)
- Quercetin inhibits the reaction [MAOA protein results in increased abundance of hydroxyindoleacetaldehyde] (PMID 23009399)
- Quercetin inhibits the reaction [MAOA protein results in increased metabolism of Serotonin] (PMID 23009399)
- Quercetin inhibits the reaction [[MAOA protein results in increased metabolism of Serotonin] which results in increased abundance of hydroxyindoleacetaldehyde] (PMID 23009399)
- Quercetin binds to and results in decreased activity of MAP2K1 protein (PMID 18245498)
- 7-oxozeanol inhibits the reaction [Quercetin results in increased phosphorylation of MAP3K7 protein] (PMID 22711909)
- 2-(2-amino-3-methoxyphenyl)-4H-1-benzopyran-4-one inhibits the reaction [Quercetin results in increased phosphorylation of MAPK1 protein] (PMID 15876423)
- Quercetin inhibits the reaction [Carbon Tetrachloride results in increased phosphorylation of MAPK1 protein] (PMID 26218279)
- Quercetin inhibits the reaction [lead acetate results in increased phosphorylation of MAPK1 protein] (PMID 23855546)
- Quercetin inhibits the reaction [lipopolysaccharide, Escherichia coli O111 B4 results in increased phosphorylation of MAPK1 protein] (PMID 19265175, 23353651)
- Quercetin inhibits the reaction [Lipopolysaccharides results in increased expression of MAPK1 protein modified form] (PMID 15832817)
- Quercetin inhibits the reaction [Lipopolysaccharides results in increased phosphorylation of and results in increased activity of MAPK1 protein] (PMID 12619901)
- Quercetin inhibits the reaction [Lipopolysaccharides results in increased phosphorylation of MAPK1 protein] (PMID 11543732)
- Quercetin inhibits the reaction [Okadaic Acid results in increased phosphorylation of MAPK1 protein] (PMID 27050422)
- Quercetin inhibits the reaction [Palmitic Acid results in increased phosphorylation of MAPK1 protein] (PMID 25614714)
- Quercetin promotes the reaction [[Propylene Glycol co-treated with TGFB1 protein] results in increased phosphorylation of MAPK1 protein] (PMID 21216973)
- TOLLIP protein affects the reaction [Quercetin inhibits the reaction [lipopolysaccharide, Escherichia coli O111 B4 results in increased phosphorylation of MAPK1 protein]] (PMID 23353651)
- Quercetin inhibits the reaction [Lipopolysaccharides results in increased phosphorylation of MAPK10 protein] (PMID 11543732)
- 2-(2-amino-3-methoxyphenyl)-4H-1-benzopyran-4-one inhibits the reaction [Quercetin results in increased phosphorylation of MAPK3 protein] (PMID 15876423)
- Quercetin inhibits the reaction [Carbon Tetrachloride results in increased phosphorylation of MAPK3 protein] (PMID 26218279)
- Quercetin inhibits the reaction [lead acetate results in increased phosphorylation of MAPK3 protein] (PMID 23855546)
- Quercetin inhibits the reaction [lipopolysaccharide, Escherichia coli O111 B4 results in increased phosphorylation of MAPK3 protein] (PMID 19265175, 23353651)
- Quercetin inhibits the reaction [Lipopolysaccharides results in increased expression of MAPK3 protein modified form] (PMID 15832817)
- Quercetin inhibits the reaction [Lipopolysaccharides results in increased phosphorylation of and results in increased activity of MAPK3 protein] (PMID 12619901)
- Quercetin inhibits the reaction [Lipopolysaccharides results in increased phosphorylation of MAPK3 protein] (PMID 11543732)
- Quercetin inhibits the reaction [Okadaic Acid results in increased phosphorylation of MAPK3 protein] (PMID 27050422)
- Quercetin inhibits the reaction [Palmitic Acid results in increased phosphorylation of MAPK3 protein] (PMID 25614714)
- Quercetin promotes the reaction [[Propylene Glycol co-treated with TGFB1 protein] results in increased phosphorylation of MAPK3 protein] (PMID 21216973)
- TOLLIP protein affects the reaction [Quercetin inhibits the reaction [lipopolysaccharide, Escherichia coli O111 B4 results in increased phosphorylation of MAPK3 protein]] (PMID 23353651)
- Quercetin inhibits the reaction [Okadaic Acid affects the phosphorylation of MAPT protein] (PMID 27050422)
- Quercetin inhibits the reaction [[Ethanol co-treated with Iron] results in increased expression of MCOLN1 mRNA] (PMID 24569067)
- Quercetin inhibits the reaction [[Ethanol co-treated with Iron] results in increased expression of MCOLN1 protein] (PMID 24569067)
- Quercetin inhibits the reaction [Ethanol results in increased expression of MCOLN1 mRNA] (PMID 24569067)
- Quercetin inhibits the reaction [Ethanol results in increased expression of MCOLN1 protein] (PMID 24569067)
- Quercetin inhibits the reaction [Iron results in increased expression of MCOLN1 mRNA] (PMID 24569067)
- Quercetin inhibits the reaction [Iron results in increased expression of MCOLN1 protein] (PMID 24569067)
- dorsomorphin inhibits the reaction [Quercetin inhibits the reaction [Lipopolysaccharides results in decreased expression of MGL2 mRNA]] (PMID 24465016)
- Quercetin inhibits the reaction [Dietary Fats results in decreased expression of MGL2 mRNA] (PMID 24465016)
- Quercetin inhibits the reaction [Lipopolysaccharides results in decreased expression of MGL2 mRNA] (PMID 24465016)
- Quercetin inhibits the reaction [Lipopolysaccharides results in increased expression of MIR155 mRNA] (PMID 20579867)
- Quercetin analog inhibits the reaction [POMC protein modified form results in increased expression of MITF protein] (PMID 26586997)
- Quercetin promotes the reaction [Tamoxifen results in decreased expression of MKI67 protein] (PMID 15067354)
- Quercetin inhibits the reaction [Calcium Chloride results in increased activity of MMP2 protein] (PMID 24337353)
- Quercetin inhibits the reaction [Calcium Chloride results in increased expression of MMP2 mRNA] (PMID 22728078)
- Quercetin inhibits the reaction [Calcium Chloride results in increased expression of MMP2 protein] (PMID 22728078)
- Doxorubicin inhibits the reaction [Quercetin results in decreased activity of MMP9 protein] (PMID 14593496)
- Quercetin inhibits the reaction [Calcium Chloride results in increased activity of MMP9 protein] (PMID 24337353)
- Quercetin inhibits the reaction [Calcium Chloride results in increased expression of MMP9 mRNA] (PMID 22728078)
- Quercetin inhibits the reaction [Calcium Chloride results in increased expression of MMP9 protein] (PMID 22728078)
- Quercetin inhibits the reaction [Lipopolysaccharides results in increased expression of MMP9 protein] (PMID 37880698)
- Quercetin inhibits the reaction [[Methionine deficiency co-treated with Choline deficiency] results in increased expression of MMP9 mRNA] (PMID 22915297)
- Quercetin inhibits the reaction [[Oxygen deficiency co-treated with Blood Glucose deficiency] results in increased activity of MMP9 protein] (PMID 16806698)
- Quercetin inhibits the reaction [Phorbol 12,13-Dibutyrate results in increased activity of MMP9 protein] (PMID 14593496)
- Quercetin inhibits the reaction [TNF protein results in increased expression of MMP9 mRNA] (PMID 19401153)
- Quercetin inhibits the reaction [TNFSF11 protein results in increased expression of MMP9 mRNA] (PMID 19495926)
- Quercetin inhibits the reaction [Oxaliplatin results in increased activity of MPO protein] (PMID 24908156)
- Quercetin inhibits the reaction [Dietary Fats results in increased expression of MTOR mRNA] (PMID 24025686)
- Quercetin inhibits the reaction [Dietary Fats results in increased expression of MTOR protein] (PMID 24025686)
- Quercetin analog inhibits the reaction [Indomethacin results in increased expression of MYD88 protein] (PMID 38447874)
- Quercetin inhibits the reaction [Indomethacin results in increased expression of MYD88 protein] (PMID 38447874)
- Quercetin inhibits the reaction [Lipopolysaccharides results in decreased expression of and results in increased phosphorylation of MYD88 protein] (PMID 23735482)
- Quercetin affects the reaction [Lipopolysaccharides results in decreased expression of NCAPG mRNA] (PMID 22185406)
- Quercetin inhibits the reaction [Calcium Chloride results in increased expression of NCF1 mRNA] (PMID 24337353)
- Quercetin inhibits the reaction [Calcium Chloride results in increased expression of NCF1 protein] (PMID 24337353)
- Catechin affects the reaction [Quercetin affects the expression of ND2 mRNA] (PMID 26363153)
- Quercetin affects the reaction [Catechin affects the expression of ND2 mRNA] (PMID 26363153)
- Quercetin inhibits the reaction [TNFSF11 protein results in increased expression of NFATC1 protein] (PMID 19495926)
- NFE2L2 results in increased susceptibility to Quercetin (PMID 26445592)
- Quercetin inhibits the reaction [Carbon Tetrachloride results in decreased expression of NFE2L2 mRNA] (PMID 25471833)
- Quercetin inhibits the reaction [Dietary Fats results in increased expression of NFE2L2 mRNA] (PMID 27260466)
- Quercetin inhibits the reaction [nickel sulfate results in increased methylation of NFE2L2 promoter] (PMID 25957741)
- Quercetin inhibits the reaction [TLR7 protein affects the localization of NFE2L2 protein] (PMID 26329008)
- Quercetin promotes the reaction [Carbon Tetrachloride results in increased expression of NFE2L2 protein] (PMID 22902988)
- Quercetin promotes the reaction [Lipopolysaccharides results in increased expression of NFE2L2 protein] (PMID 26505893)
- Quercetin results in increased expression of and affects the localization of NFE2L2 protein (PMID 21216973)
- U 0126 inhibits the reaction [Quercetin results in increased expression of NFE2L2 protein] (PMID 26505893)
- Quercetin analog inhibits the reaction [Indomethacin results in increased expression of NFKB1 protein] (PMID 38447874)
- Quercetin inhibits the reaction [Indomethacin results in increased expression of NFKB1 protein] (PMID 38447874)
- Quercetin inhibits the reaction [Lipopolysaccharides results in increased activity of NFKB1 protein] (PMID 16171798)
- Quercetin inhibits the reaction [Lipopolysaccharides results in increased activity of [NFKB1 protein co-treated with NFKB1 protein]] (PMID 10086329)
- Quercetin analog inhibits the reaction [Indomethacin results in increased expression of NFKB2 mRNA] (PMID 38447874)
- Quercetin inhibits the reaction [Indomethacin results in increased expression of NFKB2 mRNA] (PMID 38447874)
- Quercetin analog inhibits the reaction [Lipopolysaccharides results in increased degradation of NFKBIA protein] (PMID 20417174)
- Quercetin inhibits the reaction [Carbon Tetrachloride results in increased degradation of NFKBIA protein] (PMID 27601294)
- Quercetin inhibits the reaction [Carbon Tetrachloride results in increased phosphorylation of NFKBIA protein] (PMID 26218279)
- Quercetin inhibits the reaction [lipopolysaccharide, Escherichia coli O111 B4 results in increased degradation of NFKBIA protein] (PMID 19265175)
- Quercetin inhibits the reaction [lipopolysaccharide, Escherichia coli O111 B4 results in increased phosphorylation of NFKBIA protein] (PMID 23353651)
- Quercetin inhibits the reaction [Lipopolysaccharides results in decreased expression of and results in increased phosphorylation of NFKBIA protein] (PMID 23735482)
- Quercetin inhibits the reaction [Lipopolysaccharides results in increased degradation of NFKBIA protein] (PMID 17855110, 20417174, 24040572)
- Quercetin inhibits the reaction [Lipopolysaccharides results in increased phosphorylation of and results in increased degradation of NFKBIA protein] (PMID 12619901)
- Quercetin inhibits the reaction [Lipopolysaccharides results in increased phosphorylation of NFKBIA protein] (PMID 16934226)
- Quercetin inhibits the reaction [Palmitic Acid results in decreased phosphorylation of NFKBIA protein] (PMID 25614714)
- TOLLIP protein affects the reaction [Quercetin inhibits the reaction [lipopolysaccharide, Escherichia coli O111 B4 results in increased phosphorylation of NFKBIA protein]] (PMID 23353651)
- Quercetin inhibits the reaction [lead acetate results in decreased expression of NOS1 protein] (PMID 23855546)
- [3,5-dimethoxy-4'-hydroxystilbene co-treated with Quercetin] results in decreased expression of NOS2 mRNA (PMID 17135264)
- dorsomorphin inhibits the reaction [Quercetin inhibits the reaction [Lipopolysaccharides results in increased expression of NOS2 mRNA]] (PMID 24465016)
- dorsomorphin inhibits the reaction [Quercetin results in decreased expression of NOS2 mRNA] (PMID 24465016)
- Hemin promotes the reaction [Quercetin inhibits the reaction [Lipopolysaccharides results in increased expression of NOS2 protein]] (PMID 14563492)
- Lipopolysaccharides inhibits the reaction [Quercetin results in increased expression of NOS2] (PMID 21356098)
- Quercetin analog inhibits the reaction [Lipopolysaccharides promotes the reaction [NOS2 protein results in increased chemical synthesis of Nitric Oxide]] (PMID 20417174)
- Quercetin analog inhibits the reaction [Lipopolysaccharides results in increased expression of NOS2 mRNA] (PMID 20417174)
- Quercetin analog inhibits the reaction [Lipopolysaccharides results in increased expression of NOS2 protein] (PMID 20417174)
- [Quercetin co-treated with Lipopolysaccharides] affects the expression of NOS2 mRNA (PMID 20579867)
- [Quercetin co-treated with Lipopolysaccharides] results in decreased expression of NOS2 mRNA (PMID 38823456)
- Quercetin inhibits the reaction [Calcium Chloride results in increased expression of NOS2 mRNA] (PMID 24337353)
- Quercetin inhibits the reaction [Carbon Tetrachloride results in increased expression of NOS2 protein] (PMID 26218279)
- Quercetin inhibits the reaction [Dietary Fats results in increased expression of NOS2 mRNA] (PMID 24465016)
- Quercetin inhibits the reaction [lipopolysaccharide, E coli O55-B5 results in increased expression of NOS2 protein] (PMID 27257013)
- Quercetin inhibits the reaction [lipopolysaccharide, Escherichia coli O111 B4 results in increased expression of NOS2 mRNA] (PMID 19352036)
- Quercetin inhibits the reaction [lipopolysaccharide, Escherichia coli O111 B4 results in increased expression of NOS2 protein] (PMID 23353651)
- Quercetin inhibits the reaction [[Lipopolysaccharides co-treated with Thioglycolates] results in increased expression of NOS2 mRNA] (PMID 22698256)
- Quercetin inhibits the reaction [Lipopolysaccharides promotes the reaction [NOS2 protein results in increased chemical synthesis of Nitric Oxide]] (PMID 20417174)
- Quercetin inhibits the reaction [Lipopolysaccharides results in increased activity of NOS2 protein] (PMID 12628514)
- Quercetin inhibits the reaction [Lipopolysaccharides results in increased expression of NOS2 mRNA] (PMID 11518563, 12619901, 16171798)
- Quercetin inhibits the reaction [[Lipopolysaccharides results in increased expression of NOS2 mRNA] which results in increased chemical synthesis of Nitric Oxide] (PMID 10086329)
- Quercetin inhibits the reaction [Lipopolysaccharides results in increased expression of NOS2 protein] (PMID 11500931, 11518563, 12512693)
- Quercetin inhibits the reaction [[Lipopolysaccharides results in increased expression of NOS2 protein] which results in increased chemical synthesis of Nitric Oxide] (PMID 11500931, 11518563)
- Quercetin inhibits the reaction [[Methionine deficiency co-treated with Choline deficiency] results in increased expression of NOS2 mRNA] (PMID 25712622)
- Quercetin inhibits the reaction [nickel sulfate results in increased expression of NOS2 protein] (PMID 25957741)
- Quercetin inhibits the reaction [Streptozocin results in increased expression of NOS2 protein] (PMID 26887929)
- Quercetin inhibits the reaction [Zymosan results in increased expression of NOS2 mRNA] (PMID 17651994)
- tin protoporphyrin IX inhibits the reaction [Quercetin inhibits the reaction [Lipopolysaccharides results in increased activity of NOS2 protein]] (PMID 14563492)
- TOLLIP protein affects the reaction [Quercetin inhibits the reaction [lipopolysaccharide, Escherichia coli O111 B4 results in increased expression of NOS2 protein]] (PMID 23353651)
- [3,5-dimethoxy-4'-hydroxystilbene co-treated with Quercetin] results in increased expression of NOS3 mRNA (PMID 17135264)
- Quercetin inhibits the reaction [Dietary Fats results in decreased expression of NOS3 mRNA] (PMID 27260466)
- Quercetin inhibits the reaction [lead acetate results in decreased expression of NOS3 protein] (PMID 23855546)
- [Quercetin co-treated with Oxygen] results in increased expression of NQO1 mRNA (PMID 29432836)
- [Quercetin co-treated with Oxygen] results in increased expression of NQO1 protein (PMID 29432836)
- Quercetin inhibits the reaction [[Methionine deficiency co-treated with Choline deficiency] results in increased expression of NR0B2 mRNA] (PMID 25712622)
- Quercetin promotes the reaction [SP1 protein binds to NR1H3 promoter] (PMID 22711909)
- [Quercetin co-treated with Dietary Fats] affects the expression of NR1I3 mRNA (PMID 23359794)
- Quercetin inhibits the reaction [Benzo(a)pyrene results in increased activity of NT5E protein] (PMID 18057710)
- erastin inhibits the reaction [Quercetin inhibits the reaction [ochratoxin A results in increased expression of NTN1 mRNA]] (PMID 39053875)
- Quercetin inhibits the reaction [ochratoxin A results in increased expression of NTN1 mRNA] (PMID 39053875)
- Quercetin inhibits the reaction [Tetradecanoylphorbol Acetate results in increased activity of ODC1 protein] (PMID 12628514)
